MNXR148723: UDP-N-acetyl-D-galactosamine:glycoprotein-alpha-L-fucosyl-(1,2)-D-galactose 3-N-acetyl-D-galactosaminyltransferase

Reaction: UDP-N-acetyl-alpha-D-galactosamine (MNXM1100890) + an alpha-L-fucosyl-(1->2)-beta-D-galactosyl derivative (MNXM732225) = UDP (MNXM1102128) + an N-acetyl-alpha-D-galactosaminyl-(1->3)-[alpha-L-fucosyl-(1->2)]-beta-D-galactosyl derivative (MNXM7402)
Not balanced or not checked.
EC numbers: 2.4.1.40 (glycoprotein-fucosylgalactoside alpha-N-acetylgalactosaminyltransferase)

The same reaction in each source database:
- KEGG R04423 (UDP-N-acetyl-D-galactosamine:glycoprotein-alpha-L-fucosyl-(1,2)-D-galactose 3-N-acetyl-D-galactosaminyltransferase): UDP-N-acetyl-D-galactosamine + alpha-L-Fucosyl-1,2-beta-D-galactoside <=> UDP + N-Acetyl-alpha-D-galactosaminyl-(1,3)-[alpha-L-fucosyl-(1,2)]-D-galactoside
- MetaCyc 2.4.1.40-RXN: UDP-N-acetyl-alpha-D-galactosamine + an H antigen => an A antigen + UDP + H+
- Rhea 19021: an alpha-L-fucosyl-(1->2)-beta-D-galactosyl derivative + UDP-N-acetyl-alpha-D-galactosamine = an N-acetyl-alpha-D-galactosaminyl-(1->3)-[alpha-L-fucosyl-(1->2)]-beta-D-galactosyl derivative + UDP + H(+)
